# MDH1 (malate dehydrogenase 1)

Organism: Sus scrofa
Source: PhosphoSitePlus regulatory sites

Modified sites with a known effect (1):
- R230 monomethylation: FITTVQQrGAAVIKA | domain Ldh_1_C | function: molecular association, regulation; enzymatic activity, inhibited | process: carcinogenesis, inhibited; cell growth, inhibited | protein binding: MDH1 (disrupted) | note: disrupts dimerization | PMID 27840030

Protein type: Carbohydrate Metabolism - citrate (TCA) cycle; Carbohydrate Metabolism - glyoxylate and dicarboxylate; Carbohydrate Metabolism - pyruvate; EC 1.1.1.37; EC 1.1.1.96; Oxidoreductase
UniProt: P11708
